Relations of Homo sapiens TSPAN6 in Comparative Toxicogenomics Database, through Pathway Commons
This database curates links between chemicals and genes. Its gene-to-gene pairs are inferred by rule, often only because both genes are linked to the same chemical, so the cited papers may not show a direct effect.

TSPAN6 has its expression controlled by INS [PMID 28628672].
TSPAN6 is affected by (-)-epigallocatechin 3-gallate [PMID 16084531]; 3-isobutyl-1-methyl-7H-xanthine [PMID 28628672]; 4,4'-sulfonyldiphenol [PMID 31601247]; Bisphenol B [PMID 34186270]; CGP 52608 [PMID 28238834]; Lactic Acid [PMID 30851411]; N(alpha)-methyl-L-tryptophan [PMID 31054353]; N-acetyl-L-cysteine [PMID 16084531]; aristolochic acid A [PMID 33212167]; atrazine [PMID 22378314]; benzo[a]pyrene [PMID 27901495]; bisphenol A [PMID 28628672, 30903817, 31601247]; copper(II) sulfate [PMID 19549813]; crocidolite asbestos [PMID 29523930]; cyclosporin A [PMID 20106945, 25562108, 27989131]; dexamethasone [PMID 28628672]; dicrotophos [PMID 28302478]; fulvestrant [PMID 31601247]; indometacin [PMID 28628672]; isotretinoin [PMID 20436886]; menadione [PMID 20044591]; nickel atom [PMID 24768652, 25583101]; paracetamol [PMID 29067470]; perfluorooctanoic acid [PMID 26879310]; piroxicam [PMID 21858171].
TSPAN6 is affected by temozolomide [PMID 31758290]; valproic acid [PMID 25979313, 29154799].
TSPAN6 is in a complex with RORA.